Cell division protein kinase 10 (gene CDK10, UniProt Q2TBL8, BMDBP01180)

Organism: Bos taurus
Type: enzyme
EC: 2.7.11.22
General function: Involved in ATP binding
Specific function: Cyclin-dependent kinase that phosphorylates the transcription factor ETS2 (in vitro) and positively controls its proteasomal degradation (in cells). Involved in the regulation of actin cytoskeleton organization through the phosphorylation of actin dynamics regulators such as PKN2. Is a negative regulator of ciliogenesis through phosphorylation of PKN2 and promotion of RhoA signaling.

Associated metabolites:
ADP